Iminoarginine
KEGG compound C21026
Also called: 5-Carbamimidamido-2-iminopentanoate

Properties
- Formula: C6H12N4O2
- Exact mass: 172.0960
- Mol weight: 172.19

Reactions
- D-Arginine + Acceptor <=> Iminoarginine + Reduced acceptor (R11016, EC 1.4.99.6)
- Iminoarginine + H2O <=> 5-Guanidino-2-oxopentanoate + Ammonia (R11017, EC 1.4.99.6)

Cross-references
- PubChem: 254741480
